Ortholog: C-methyltransferase
KEGG ortholog K15963
Symbol: mtmMII
EC: 2.1.1.-

## Reactions catalysed
Premithramycin A3' + S-Adenosyl-L-methionine <=> Premithramycin A3 + S-Adenosyl-L-homocysteine (R06719)

## Pathways
Biosynthesis of type II polyketide products (map01057)
Metabolic pathways (map01100)
Biosynthesis of secondary metabolites (map01110)

## Modules
Mithramycin biosynthesis, 4-demethylpremithramycinone => mithramycin (M00782)

## Functional classification
KEGG Orthology (KO) > Brite Hierarchies > Protein families: metabolism > Polyketide biosynthesis proteins
Polyketide biosynthesis proteins > Polyketide tailoring proteins > Methylase

## References
Lozano MJ et al. Characterization of two polyketide methyltransferases involved in the biosynthesis of the antitumor drug mithramycin by Streptomyces argillaceus. J Biol Chem 275:3065-74 (2000) doi:10.1074/jbc.275.5.3065
